Type: protein
Organism: Homo sapiens

Targets:
1. [this protein] up-regulates the activity of RUFY1 by binding. PMID 20534812
2. [this protein] is a component of Early Endosome (complex). PMID 19924646

Regulator: RAB4A
Identifier: P20338
Protein name: Ras-related protein Rab-4A